Target: GALNT1
Organism: Homo sapiens
Identifier: Q10472
Protein name: Polypeptide N-acetylgalactosaminyltransferase 1

Regulation collected from pathway and interaction resources:
- Signalling regulators without a cited paper, each activates GALNT1: IL4 [Wang]
- CREB1 (Cyclic AMP-responsive element-binding protein 1) represses transcription of GALNT1 [TFactS; PMID 14973073]
- E2F4 (Transcription factor E2F4) regulates transcription of GALNT1 [HTRIdb; PMID 17531812]
- FOXP3 (Forkhead box protein P3) regulates transcription of GALNT1 [HTRIdb; PMID 20554955]
- hsa-miR-129 targets the mRNA of GALNT1 [miR2Disease, miRecords; PMID 19487295]

Intercellular roles and location: ecm, intracellular, plasma membrane transmembrane, secreted, transmembrane, transmembrane predicted